Neo proserine (JAN)
KEGG drug D09826
Also called: Neoproserine

Efficacy
Anti-inflammatory

Cross-references
PubChem: 124490565
